Transcription factor: NR1H3 (nuclear receptor subfamily 1 group H member 3)
Species: Homo sapiens
Database: CollecTRI
Content: signed transcription factor to target gene interactions collected from curated and text-mined resources

Activated targets (32):
- ABCA1 (ATP binding cassette subfamily A member 1): ExTRI, GEREDB, GOA, NTNU curated, TFactS, TRRUST; PMID 10858438, 11264984, 11287605, 11641412, 11788472, 12032171, 12198243, 14764426, 15171719, 15280160, 15292368, 15774904 and 33 more
- ABCA12 (ATP binding cassette subfamily A member 12): ExTRI, NTNU curated; PMID 17611579
- ABCC2 (ATP binding cassette subfamily C member 2): ExTRI, NTNU curated; PMID 19588995
- ABCG1 (ATP binding cassette subfamily G member 1): DoRothEA-A, ExTRI, GEREDB, GOA, HTRI, NTNU curated, TFactS, TRRUST; PMID 11149950, 11500512, 12198243, 14726413, 15292368, 15949682, 16141411, 16680026, 16803904, 17005185, 18580406, 18925943 and 11 more
- ABCG4 (ATP binding cassette subfamily G member 4): ExTRI, TRRUST; PMID 16141411, 16254209
- ABCG5 (ATP binding cassette subfamily G member 5): ExTRI, GOA, TFactS; PMID 11901146, 19258656, 24603323
- ABCG8 (ATP binding cassette subfamily G member 8): TFactS; PMID 19258656
- ACSL3 (acyl-CoA synthetase long chain family member 3): ExTRI, GOA; PMID 20219900
- APOA1 (apolipoprotein A1): GEREDB; PMID 11035776, 17026988
- APOE (apolipoprotein E): ExTRI, GEREDB, TFactS; PMID 11149950, 12454263, 15292368, 15949682, 16461908, 19218241, 19229075, 19258656, 19342446, 20419060
- ARL4C (ARF like GTPase 4C): ExTRI, NTNU curated; PMID 21187453
- BHLHE40 (basic helix-loop-helix family member e40): ExTRI, SIGNOR, TFactS, TRRUST; PMID 19032342
- CD36 (CD36 molecule (CD36 blood group)): ExTRI, NTNU curated, TFactS; PMID 16461908, 16959872, 18072748, 18242221, 18948972, 19258656
- CETP (cholesteryl ester transfer protein): ExTRI, GEREDB, TRRUST; PMID 10683381, 12470296, 18562803, 20494359
- CRP (C-reactive protein): ExTRI, GEREDB; PMID 17110595
- CYP1A2 (cytochrome P450 family 1 subfamily A member 2): ExTRI, NTNU curated; PMID 23041609
- CYP7A1 (cytochrome P450 family 7 subfamily A member 1): ExTRI, GOA, TFactS; PMID 10403849, 11179691, 12917410, 14960721, 16260782, 17054913, 17660447, 17690173, 21963511, 9013544
- ENG (endoglin): ExTRI, GEREDB; PMID 18276933
- FASN (fatty acid synthase): ExTRI, GEREDB, NTNU curated; PMID 11287605, 11790787, 17522048, 19378344, 19903962, 20005944, 22160584, 22183856, 22641099, 23499676, 24265317
- FOXO1 (forkhead box O1): ExTRI, NTNU curated; PMID 23867395
- GCK (glucokinase): ExTRI, GEREDB, NTNU curated; PMID 19366697
- INSIG2 (insulin induced gene 2): TFactS; PMID 15637161
- LPL (lipoprotein lipase): ExTRI, GEREDB; PMID 17644777, 17658475, 18948972
- MYC (MYC proto-oncogene, bHLH transcription factor): ExTRI, NTNU curated; PMID 10890879, 12551904
- PLTP (phospholipid transfer protein): ExTRI, TFactS; PMID 12177004, 12612088, 19258656
- REN (renin): ExTRI, NTNU curated; PMID 12551904, 16007255, 20118482
- SCARB1 (scavenger receptor class B member 1): GEREDB; PMID 12470667
- SCD (stearoyl-CoA desaturase): ExTRI, GEREDB, NTNU curated, TFactS; PMID 16368743, 16943421, 19066317, 19378344, 20005944, 22347525
- SCD5 (stearoyl-CoA desaturase 5): GEREDB; PMID 12815040
- SREBF1 (sterol regulatory element binding transcription factor 1): ExTRI, IntAct, NTNU curated, TFactS; PMID 11287605, 11694526, 12730331, 15330762, 15855229, 16112614, 16831124, 18202130, 18420801, 18684130, 18854425, 19258656 and 14 more
- TLR4 (toll like receptor 4): ExTRI, NTNU curated; PMID 17540978
- VEGFA (vascular endothelial growth factor A): ExTRI, NTNU curated; PMID 14699103

Repressed targets (13):
- F3 (coagulation factor III, tissue factor): NTNU curated; PMID 15752369
- HSD11B1 (hydroxysteroid 11-beta dehydrogenase 1): ExTRI, GEREDB; PMID 18778688, 23633563
- G6PC1 (glucose-6-phosphatase catalytic subunit 1): ExTRI, GEREDB, TFactS; PMID 12697904, 16256938, 19258656, 23633563
- CYP7B1 (cytochrome P450 family 7 subfamily B member 1): ExTRI, GEREDB, TFactS; PMID 18055760
- EDN1 (endothelin 1): ExTRI, NTNU curated; PMID 23018104
- LIPG (lipase G, endothelial type): GEREDB; PMID 17644777
- CCL24 (C-C motif chemokine ligand 24): CytReg; PMID 18250151
- FOXM1 (forkhead box M1): ExTRI, NTNU curated; PMID 23812424
- PCK2 (phosphoenolpyruvate carboxykinase 2, mitochondrial): TFactS; PMID 19258656
- ENHO (energy homeostasis associated): TFactS; PMID 19041763
- PTGS2 (prostaglandin-endoperoxide synthase 2): GEREDB; PMID 18619979
- FBP1 (fructose-bisphosphatase 1): TFactS; PMID 19258656
- ABCD2 (ATP binding cassette subfamily D member 2): ExTRI, GEREDB; PMID 16249184

Targets with no sign in the literature, counted as activated by default (93):
- PPIG (peptidylprolyl isomerase G): ExTRI; PMID 19275551
- ELOVL5 (ELOVL fatty acid elongase 5): ExTRI, GEREDB, NTNU curated; PMID 19136075
- PRKAA1 (protein kinase AMP-activated catalytic subunit alpha 1): ExTRI; PMID 19125418, 20395595
- PLIN1 (perilipin 1): ExTRI; PMID 21030586
- FOS (Fos proto-oncogene, AP-1 transcription factor subunit): NTNU curated; PMID 23657115
- ANGPTL3 (angiopoietin like 3): ExTRI; PMID 12518032, 12672813, 16806672, 23978712
- VDR (vitamin D receptor): ExTRI; PMID 17054913, 22279938
- FGF1 (fibroblast growth factor 1): ExTRI; PMID 19229075
- CYP1A1 (cytochrome P450 family 1 subfamily A member 1): ExTRI; PMID 21646728, 23041609
- NPC1L1 (NPC1 like intracellular cholesterol transporter 1): ExTRI, NTNU curated; PMID 16414355
- LDLR (low density lipoprotein receptor): GEREDB; PMID 16920108
- HTT (huntingtin): ExTRI; PMID 19451134
- PLAC1 (placenta associated 1): ExTRI; PMID 21937108
- FABP2 (fatty acid binding protein 2): HTRI; PMID 17396233
- IFNG (interferon gamma): ExTRI; PMID 16484597, 23686490, 24438183
- APOA5 (apolipoprotein A5): NTNU curated; PMID 15317819, 19496086
- AGTR1 (angiotensin II receptor type 1): ExTRI; PMID 18443233
- PPARG (peroxisome proliferator activated receptor gamma): ExTRI; PMID 15060163, 19366697
- FDPS (farnesyl diphosphate synthase): ExTRI; PMID 12957674
- MIR613 (microRNA 613): ExTRI; PMID 21310851
- SULT1C4 (sulfotransferase family 1C member 4): ExTRI, NTNU curated; PMID 24335393
- CYP3A4 (cytochrome P450 family 3 subfamily A member 4): ExTRI, NTNU curated; PMID 23732298
- SLC2A4 (solute carrier family 2 member 4): ExTRI; PMID 12697904, 12970362, 20103707, 22403301
- ABL2 (ABL proto-oncogene 2, non-receptor tyrosine kinase): ExTRI; PMID 16943198
- APOC2 (apolipoprotein C2): ExTRI; PMID 12454263, 15949682
- APOA2 (apolipoprotein A2): GEREDB; PMID 17026988
- CDKN2B (cyclin dependent kinase inhibitor 2B): ExTRI; PMID 22610535
- TRIM63 (tripartite motif containing 63): ExTRI; PMID 21757649
- IL17A (interleukin 17A): ExTRI; PMID 21266768, 21266776
- PFKFB1 (6-phosphofructo-2-kinase/fructose-2,6-biphosphatase 1): IntAct; PMID 26120082
- POMC (proopiomelanocortin): ExTRI; PMID 19036902, 21356276
- CCL2 (C-C motif chemokine ligand 2): ExTRI; PMID 16461908
- FDFT1 (farnesyl-diphosphate farnesyltransferase 1): ExTRI; PMID 18676367
- NCOA6 (nuclear receptor coactivator 6): ExTRI; PMID 19342446
- SPP1 (secreted phosphoprotein 1): ExTRI; PMID 15790955, 23085633
- PCK1 (phosphoenolpyruvate carboxykinase 1): ExTRI; PMID 12697904, 23633563
- ARG1 (arginase 1): ExTRI; PMID 21757649
- NR0B2 (nuclear receptor subfamily 0 group B member 2): GEREDB; PMID 12554795
- FBP2 (fructose-bisphosphatase 2): ExTRI; PMID 22415873
- ELOVL1 (ELOVL fatty acid elongase 1): NTNU curated; PMID 15855229
- S100A9 (S100 calcium binding protein A9): ExTRI; PMID 24747959
- NR1I2 (nuclear receptor subfamily 1 group I member 2): ExTRI; PMID 23732298
- AKR1C4 (aldo-keto reductase family 1 member C4): ExTRI, HTRI; PMID 18024509
- INS (insulin): ExTRI; PMID 15330762, 18490833, 19366697, 19716432
- CD24 (CD24 molecule): ExTRI; PMID 21310851
- APRT (adenine phosphoribosyltransferase): ExTRI; PMID 18195045
- PGRMC1 (progesterone receptor membrane component 1): ExTRI; PMID 23633563
- PTCH1 (patched 1): ExTRI; PMID 19608643
- NR3C1 (nuclear receptor subfamily 3 group C member 1): ExTRI; PMID 22457708
- SULT1C2 (sulfotransferase family 1C member 2): ExTRI, NTNU curated; PMID 24335393
- SLCO1B1 (solute carrier organic anion transporter family member 1B1): ExTRI; PMID 20827719
- ELOVL3 (ELOVL fatty acid elongase 3): ExTRI, NTNU curated; PMID 15855229
- DIO2 (iodothyronine deiodinase 2): ExTRI; PMID 20176747
- C7 (complement C7): ExTRI; PMID 14960319
- MPO (myeloperoxidase): ExTRI, NTNU curated; PMID 16956579
- UCP1 (uncoupling protein 1): ExTRI; PMID 18195045
- SELPLG (selectin P ligand): ExTRI; PMID 19682978
- MLXIPL (MLX interacting protein like): ExTRI; PMID 20615868
- HLA-DRB1 (major histocompatibility complex, class II, DR beta 1): ExTRI; PMID 21646728
- DHCR24 (24-dehydrocholesterol reductase): ExTRI; PMID 18815215, 23359226, 23416078
- TTPA (alpha tocopherol transfer protein): ExTRI; PMID 24231105
- NR1H2 (nuclear receptor subfamily 1 group H member 2): ExTRI; PMID 12470667
- TFAP2A (transcription factor AP-2 alpha): ExTRI; PMID 17396233
- BARD1 (BRCA1 associated RING domain 1): ExTRI; PMID 19164445
- FABP6 (fatty acid binding protein 6): ExTRI, NTNU curated; PMID 12479580, 14572640
- TGIF1 (TGFB induced factor homeobox 1): ExTRI; PMID 20506222
- IL5 (interleukin 5): ExTRI; PMID 23150660
- PFKFB3 (6-phosphofructo-2-kinase/fructose-2,6-biphosphatase 3): ExTRI; PMID 22415873
- C3 (complement C3): ExTRI, NTNU curated; PMID 22194611
- NR1H3 (nuclear receptor subfamily 1 group H member 3): ExTRI; PMID 11604492, 11875109, 12054659, 12198243, 12470296, 12470667, 12554745, 14680824, 15292368, 16249184, 17054913, 19229075 and 6 more
- NR1D1 (nuclear receptor subfamily 1 group D member 1): ExTRI; PMID 18511497
- LPCAT3 (lysophosphatidylcholine acyltransferase 3): ExTRI, NTNU curated; PMID 20837115
- SLC51B (SLC51 subunit beta): ExTRI; PMID 17177110
- AHR (aryl hydrocarbon receptor): ExTRI, GEREDB; PMID 16202979, 21266776
- ELOVL6 (ELOVL fatty acid elongase 6): NTNU curated; PMID 15855229
- CD74 (CD74 molecule): ExTRI; PMID 16943198
- ESR1 (estrogen receptor 1): ExTRI; PMID 24277692
- RARA (retinoic acid receptor alpha): ExTRI; PMID 19628791
- SREBF2 (sterol regulatory element binding transcription factor 2): ExTRI; PMID 21521932
- F2RL3 (F2R like thrombin or trypsin receptor 3): GEREDB; PMID 20927647
- LIPE (lipase E, hormone sensitive type): ExTRI; PMID 21030586
- NR5A2 (nuclear receptor subfamily 5 group A member 2): ExTRI; PMID 15014077
- HK1 (hexokinase 1): IntAct; PMID 26120082
- FGF21 (fibroblast growth factor 21): ExTRI, NTNU curated; PMID 21889884, 23073827
- SIRT1 (sirtuin 1): ExTRI; PMID 22984430
- CD2 (CD2 molecule): ExTRI; PMID 19682978
- UGT1A3 (UDP glucuronosyltransferase family 1 member A3): ExTRI, GEREDB; PMID 16871576
- TNF (tumor necrosis factor): ExTRI; PMID 11741944, 16461908
- PPARA (peroxisome proliferator activated receptor alpha): ExTRI; PMID 19201410, 21521932
- ACACA (acetyl-CoA carboxylase alpha): ExTRI, NTNU curated; PMID 11027684, 20139635, 24265317
- PNPLA3 (patatin like domain 3, 1-acylglycerol-3-phosphate O-acyltransferase): NTNU curated; PMID 21547936
- NFYA (nuclear transcription factor Y subunit alpha): ExTRI; PMID 19716432
- SLC51A (solute carrier family 51 member A): ExTRI, GEREDB; PMID 17177110
